4-(5-benzo(1,3)dioxol-5-yl-4-pyridin-2-yl-1H-imidazol-2-yl)benzamide (part 2 of 119)
Homo sapiens, Comparative Toxicogenomics Database, MeSH C459179

- [NOG protein co-treated with belinostat co-treated with dorsomorphin co-treated with 4-(5-benzo(1,3)dioxol-5-yl-4-pyridin-2-yl-1H-imidazol-2-yl)benzamide] results in increased expression of ACSM3 mRNA (PMID 27188386)
- [NOG protein co-treated with entinostat co-treated with dorsomorphin co-treated with 4-(5-benzo(1,3)dioxol-5-yl-4-pyridin-2-yl-1H-imidazol-2-yl)benzamide] results in increased expression of ACSM3 mRNA (PMID 27188386)
- [NOG protein co-treated with Phenylmercuric Acetate co-treated with dorsomorphin co-treated with 4-(5-benzo(1,3)dioxol-5-yl-4-pyridin-2-yl-1H-imidazol-2-yl)benzamide] results in decreased expression of ACSM3 mRNA (PMID 27188386)
- [NOG protein co-treated with trichostatin A co-treated with dorsomorphin co-treated with 4-(5-benzo(1,3)dioxol-5-yl-4-pyridin-2-yl-1H-imidazol-2-yl)benzamide] results in increased expression of ACSM3 mRNA (PMID 27188386)
- [NOG protein co-treated with Valproic Acid co-treated with dorsomorphin co-treated with 4-(5-benzo(1,3)dioxol-5-yl-4-pyridin-2-yl-1H-imidazol-2-yl)benzamide] results in increased expression of ACSM3 mRNA (PMID 27188386)
- [NOG protein co-treated with Vorinostat co-treated with dorsomorphin co-treated with 4-(5-benzo(1,3)dioxol-5-yl-4-pyridin-2-yl-1H-imidazol-2-yl)benzamide] results in increased expression of ACSM3 mRNA (PMID 27188386)
- [NOG protein co-treated with Valproic Acid co-treated with dorsomorphin co-treated with 4-(5-benzo(1,3)dioxol-5-yl-4-pyridin-2-yl-1H-imidazol-2-yl)benzamide] results in increased expression of ACSS1 mRNA (PMID 27188386)
- [NOG protein co-treated with entinostat co-treated with dorsomorphin co-treated with 4-(5-benzo(1,3)dioxol-5-yl-4-pyridin-2-yl-1H-imidazol-2-yl)benzamide] results in decreased expression of ACTA1 mRNA (PMID 27188386)
- [NOG protein co-treated with p-Chloromercuribenzoic Acid co-treated with dorsomorphin co-treated with 4-(5-benzo(1,3)dioxol-5-yl-4-pyridin-2-yl-1H-imidazol-2-yl)benzamide] results in increased expression of ACTA1 mRNA (PMID 27188386)
- [NOG protein co-treated with Phenylmercuric Acetate co-treated with dorsomorphin co-treated with 4-(5-benzo(1,3)dioxol-5-yl-4-pyridin-2-yl-1H-imidazol-2-yl)benzamide] results in increased expression of ACTA1 mRNA (PMID 27188386)
- [NOG protein co-treated with Vorinostat co-treated with dorsomorphin co-treated with 4-(5-benzo(1,3)dioxol-5-yl-4-pyridin-2-yl-1H-imidazol-2-yl)benzamide] results in increased expression of ACTA1 mRNA (PMID 27188386)
- 4-(5-benzo(1,3)dioxol-5-yl-4-pyridin-2-yl-1H-imidazol-2-yl)benzamide inhibits the reaction [CD44 protein affects the reaction [TGFB1 protein results in increased expression of ACTA2 protein]] (PMID 31285260)
- 4-(5-benzo(1,3)dioxol-5-yl-4-pyridin-2-yl-1H-imidazol-2-yl)benzamide inhibits the reaction [nickel monoxide results in increased expression of ACTA2 protein] (PMID 33547861)
- 4-(5-benzo(1,3)dioxol-5-yl-4-pyridin-2-yl-1H-imidazol-2-yl)benzamide inhibits the reaction [Nocodazole results in increased expression of ACTA2 mRNA] (PMID 31170432)
- 4-(5-benzo(1,3)dioxol-5-yl-4-pyridin-2-yl-1H-imidazol-2-yl)benzamide inhibits the reaction [TGFB1 protein results in increased expression of ACTA2 protein] (PMID 28871336, 31285260)
- 4-(5-benzo(1,3)dioxol-5-yl-4-pyridin-2-yl-1H-imidazol-2-yl)benzamide inhibits the reaction [Thymidine results in increased expression of ACTA2 mRNA] (PMID 31170432)
- 4-(5-benzo(1,3)dioxol-5-yl-4-pyridin-2-yl-1H-imidazol-2-yl)benzamide inhibits the reaction [Zoledronic Acid results in increased expression of ACTA2 protein] (PMID 28871336)
- [NOG protein co-treated with entinostat co-treated with dorsomorphin co-treated with 4-(5-benzo(1,3)dioxol-5-yl-4-pyridin-2-yl-1H-imidazol-2-yl)benzamide] results in decreased expression of ACTA2 mRNA (PMID 27188386)
- [NOG protein co-treated with methylmercuric chloride co-treated with dorsomorphin co-treated with 4-(5-benzo(1,3)dioxol-5-yl-4-pyridin-2-yl-1H-imidazol-2-yl)benzamide] results in increased expression of ACTA2 mRNA (PMID 27188386)
- [NOG protein co-treated with Phenylmercuric Acetate co-treated with dorsomorphin co-treated with 4-(5-benzo(1,3)dioxol-5-yl-4-pyridin-2-yl-1H-imidazol-2-yl)benzamide] results in increased expression of ACTA2 mRNA (PMID 27188386)
- [NOG protein co-treated with trichostatin A co-treated with dorsomorphin co-treated with 4-(5-benzo(1,3)dioxol-5-yl-4-pyridin-2-yl-1H-imidazol-2-yl)benzamide] results in increased expression of ACTA2 mRNA (PMID 27188386)
- [NOG protein co-treated with entinostat co-treated with dorsomorphin co-treated with 4-(5-benzo(1,3)dioxol-5-yl-4-pyridin-2-yl-1H-imidazol-2-yl)benzamide] results in decreased expression of ACTC1 mRNA (PMID 27188386)
- [NOG protein co-treated with methylmercuric chloride co-treated with dorsomorphin co-treated with 4-(5-benzo(1,3)dioxol-5-yl-4-pyridin-2-yl-1H-imidazol-2-yl)benzamide] results in increased expression of ACTC1 mRNA (PMID 27188386)
- [NOG protein co-treated with p-Chloromercuribenzoic Acid co-treated with dorsomorphin co-treated with 4-(5-benzo(1,3)dioxol-5-yl-4-pyridin-2-yl-1H-imidazol-2-yl)benzamide] results in increased expression of ACTC1 mRNA (PMID 27188386)
- [NOG protein co-treated with Valproic Acid co-treated with dorsomorphin co-treated with 4-(5-benzo(1,3)dioxol-5-yl-4-pyridin-2-yl-1H-imidazol-2-yl)benzamide] results in decreased expression of ACTC1 mRNA (PMID 27188386)
- [NOG protein co-treated with mercuric bromide co-treated with dorsomorphin co-treated with 4-(5-benzo(1,3)dioxol-5-yl-4-pyridin-2-yl-1H-imidazol-2-yl)benzamide] results in increased expression of ACTG2 mRNA (PMID 27188386)
- [NOG protein co-treated with Phenylmercuric Acetate co-treated with dorsomorphin co-treated with 4-(5-benzo(1,3)dioxol-5-yl-4-pyridin-2-yl-1H-imidazol-2-yl)benzamide] results in increased expression of ACTG2 mRNA (PMID 27188386)
- [NOG protein co-treated with entinostat co-treated with dorsomorphin co-treated with 4-(5-benzo(1,3)dioxol-5-yl-4-pyridin-2-yl-1H-imidazol-2-yl)benzamide] results in increased expression of ACTL6B mRNA (PMID 27188386)
- [NOG protein co-treated with Phenylmercuric Acetate co-treated with dorsomorphin co-treated with 4-(5-benzo(1,3)dioxol-5-yl-4-pyridin-2-yl-1H-imidazol-2-yl)benzamide] results in decreased expression of ACTMAP mRNA (PMID 27188386)
- [LDN 193189 co-treated with 4-(5-benzo(1,3)dioxol-5-yl-4-pyridin-2-yl-1H-imidazol-2-yl)benzamide co-treated with FGF2 protein] results in decreased expression of ACTN1 protein (PMID 37664457)
- [NOG protein co-treated with methylmercuric chloride co-treated with dorsomorphin co-treated with 4-(5-benzo(1,3)dioxol-5-yl-4-pyridin-2-yl-1H-imidazol-2-yl)benzamide] results in increased expression of ACTN1 mRNA (PMID 27188386)
- [NOG protein co-treated with Phenylmercuric Acetate co-treated with dorsomorphin co-treated with 4-(5-benzo(1,3)dioxol-5-yl-4-pyridin-2-yl-1H-imidazol-2-yl)benzamide] results in increased expression of ACTN1 mRNA (PMID 27188386)
- [LDN 193189 co-treated with 4-(5-benzo(1,3)dioxol-5-yl-4-pyridin-2-yl-1H-imidazol-2-yl)benzamide co-treated with EGF protein co-treated with FGF2 protein] results in increased expression of ACTN2 mRNA (PMID 34480604)
- [NOG protein co-treated with mercuric bromide co-treated with dorsomorphin co-treated with 4-(5-benzo(1,3)dioxol-5-yl-4-pyridin-2-yl-1H-imidazol-2-yl)benzamide] results in decreased expression of ACTN3 mRNA (PMID 27188386)
- [NOG protein co-treated with Phenylmercuric Acetate co-treated with dorsomorphin co-treated with 4-(5-benzo(1,3)dioxol-5-yl-4-pyridin-2-yl-1H-imidazol-2-yl)benzamide] results in decreased expression of ACTN3 mRNA (PMID 27188386)
- [NOG protein co-treated with trichostatin A co-treated with dorsomorphin co-treated with 4-(5-benzo(1,3)dioxol-5-yl-4-pyridin-2-yl-1H-imidazol-2-yl)benzamide] results in decreased expression of ACTN3 mRNA (PMID 27188386)
- [NOG protein co-treated with Valproic Acid co-treated with dorsomorphin co-treated with 4-(5-benzo(1,3)dioxol-5-yl-4-pyridin-2-yl-1H-imidazol-2-yl)benzamide] results in decreased expression of ACTN3 mRNA (PMID 27188386)
- [LDN 193189 co-treated with 4-(5-benzo(1,3)dioxol-5-yl-4-pyridin-2-yl-1H-imidazol-2-yl)benzamide co-treated with FGF2 protein] results in decreased expression of ACTN4 protein (PMID 37664457)
- [LDN 193189 co-treated with 4-(5-benzo(1,3)dioxol-5-yl-4-pyridin-2-yl-1H-imidazol-2-yl)benzamide co-treated with FGF2 protein] results in increased expression of ACTR1A protein (PMID 37664457)
- [NOG protein co-treated with Valproic Acid co-treated with dorsomorphin co-treated with 4-(5-benzo(1,3)dioxol-5-yl-4-pyridin-2-yl-1H-imidazol-2-yl)benzamide] results in decreased expression of ACTR3 mRNA (PMID 27188386)
- [NOG protein co-treated with Phenylmercuric Acetate co-treated with dorsomorphin co-treated with 4-(5-benzo(1,3)dioxol-5-yl-4-pyridin-2-yl-1H-imidazol-2-yl)benzamide] results in decreased expression of ACVR2B mRNA (PMID 27188386)
- [NOG protein co-treated with belinostat co-treated with dorsomorphin co-treated with 4-(5-benzo(1,3)dioxol-5-yl-4-pyridin-2-yl-1H-imidazol-2-yl)benzamide] results in decreased expression of ADA mRNA (PMID 27188386)
- [NOG protein co-treated with Panobinostat co-treated with dorsomorphin co-treated with 4-(5-benzo(1,3)dioxol-5-yl-4-pyridin-2-yl-1H-imidazol-2-yl)benzamide] results in decreased expression of ADA mRNA (PMID 27188386)
- [NOG protein co-treated with Phenylmercuric Acetate co-treated with dorsomorphin co-treated with 4-(5-benzo(1,3)dioxol-5-yl-4-pyridin-2-yl-1H-imidazol-2-yl)benzamide] results in decreased expression of ADA mRNA (PMID 27188386)
- [NOG protein co-treated with trichostatin A co-treated with dorsomorphin co-treated with 4-(5-benzo(1,3)dioxol-5-yl-4-pyridin-2-yl-1H-imidazol-2-yl)benzamide] results in decreased expression of ADA mRNA (PMID 27188386)
- [NOG protein co-treated with Valproic Acid co-treated with dorsomorphin co-treated with 4-(5-benzo(1,3)dioxol-5-yl-4-pyridin-2-yl-1H-imidazol-2-yl)benzamide] results in decreased expression of ADA mRNA (PMID 27188386)
- [NOG protein co-treated with Phenylmercuric Acetate co-treated with dorsomorphin co-treated with 4-(5-benzo(1,3)dioxol-5-yl-4-pyridin-2-yl-1H-imidazol-2-yl)benzamide] results in decreased expression of ADA2 mRNA (PMID 27188386)
- [NOG protein co-treated with Valproic Acid co-treated with dorsomorphin co-treated with 4-(5-benzo(1,3)dioxol-5-yl-4-pyridin-2-yl-1H-imidazol-2-yl)benzamide] results in decreased expression of ADA2 mRNA (PMID 27188386)
- [NOG protein co-treated with belinostat co-treated with dorsomorphin co-treated with 4-(5-benzo(1,3)dioxol-5-yl-4-pyridin-2-yl-1H-imidazol-2-yl)benzamide] results in decreased expression of ADAM12 mRNA (PMID 27188386)
- [NOG protein co-treated with entinostat co-treated with dorsomorphin co-treated with 4-(5-benzo(1,3)dioxol-5-yl-4-pyridin-2-yl-1H-imidazol-2-yl)benzamide] results in decreased expression of ADAM12 mRNA (PMID 27188386)
- [NOG protein co-treated with Panobinostat co-treated with dorsomorphin co-treated with 4-(5-benzo(1,3)dioxol-5-yl-4-pyridin-2-yl-1H-imidazol-2-yl)benzamide] results in decreased expression of ADAM12 mRNA (PMID 27188386)
- [NOG protein co-treated with trichostatin A co-treated with dorsomorphin co-treated with 4-(5-benzo(1,3)dioxol-5-yl-4-pyridin-2-yl-1H-imidazol-2-yl)benzamide] affects the expression of ADAM12 mRNA (PMID 27188386)
- [NOG protein co-treated with Panobinostat co-treated with dorsomorphin co-treated with 4-(5-benzo(1,3)dioxol-5-yl-4-pyridin-2-yl-1H-imidazol-2-yl)benzamide] results in decreased expression of ADAM22 mRNA (PMID 27188386)
- [NOG protein co-treated with Phenylmercuric Acetate co-treated with dorsomorphin co-treated with 4-(5-benzo(1,3)dioxol-5-yl-4-pyridin-2-yl-1H-imidazol-2-yl)benzamide] results in decreased expression of ADAM22 mRNA (PMID 27188386)
- [NOG protein co-treated with mercuric bromide co-treated with dorsomorphin co-treated with 4-(5-benzo(1,3)dioxol-5-yl-4-pyridin-2-yl-1H-imidazol-2-yl)benzamide] results in increased expression of ADAM28 mRNA (PMID 27188386)
- [NOG protein co-treated with Panobinostat co-treated with dorsomorphin co-treated with 4-(5-benzo(1,3)dioxol-5-yl-4-pyridin-2-yl-1H-imidazol-2-yl)benzamide] results in increased expression of ADAM28 mRNA (PMID 27188386)
- [NOG protein co-treated with p-Chloromercuribenzoic Acid co-treated with dorsomorphin co-treated with 4-(5-benzo(1,3)dioxol-5-yl-4-pyridin-2-yl-1H-imidazol-2-yl)benzamide] results in increased expression of ADAM28 mRNA (PMID 27188386)
- [NOG protein co-treated with Phenylmercuric Acetate co-treated with dorsomorphin co-treated with 4-(5-benzo(1,3)dioxol-5-yl-4-pyridin-2-yl-1H-imidazol-2-yl)benzamide] results in increased expression of ADAM28 mRNA (PMID 27188386)
- [NOG protein co-treated with mercuric bromide co-treated with dorsomorphin co-treated with 4-(5-benzo(1,3)dioxol-5-yl-4-pyridin-2-yl-1H-imidazol-2-yl)benzamide] results in increased expression of ADAM9 mRNA (PMID 27188386)
- [NOG protein co-treated with Phenylmercuric Acetate co-treated with dorsomorphin co-treated with 4-(5-benzo(1,3)dioxol-5-yl-4-pyridin-2-yl-1H-imidazol-2-yl)benzamide] results in increased expression of ADAM9 mRNA (PMID 27188386)
- [NOG protein co-treated with mercuric bromide co-treated with dorsomorphin co-treated with 4-(5-benzo(1,3)dioxol-5-yl-4-pyridin-2-yl-1H-imidazol-2-yl)benzamide] results in increased expression of ADAMTS1 mRNA (PMID 27188386)
- [NOG protein co-treated with p-Chloromercuribenzoic Acid co-treated with dorsomorphin co-treated with 4-(5-benzo(1,3)dioxol-5-yl-4-pyridin-2-yl-1H-imidazol-2-yl)benzamide] results in increased expression of ADAMTS1 mRNA (PMID 27188386)
- [NOG protein co-treated with Phenylmercuric Acetate co-treated with dorsomorphin co-treated with 4-(5-benzo(1,3)dioxol-5-yl-4-pyridin-2-yl-1H-imidazol-2-yl)benzamide] results in increased expression of ADAMTS1 mRNA (PMID 27188386)
- [NOG protein co-treated with trichostatin A co-treated with dorsomorphin co-treated with 4-(5-benzo(1,3)dioxol-5-yl-4-pyridin-2-yl-1H-imidazol-2-yl)benzamide] results in increased expression of ADAMTS1 mRNA (PMID 27188386)
- [NOG protein co-treated with Valproic Acid co-treated with dorsomorphin co-treated with 4-(5-benzo(1,3)dioxol-5-yl-4-pyridin-2-yl-1H-imidazol-2-yl)benzamide] results in increased expression of ADAMTS1 mRNA (PMID 27188386)
- [NOG protein co-treated with mercuric bromide co-treated with dorsomorphin co-treated with 4-(5-benzo(1,3)dioxol-5-yl-4-pyridin-2-yl-1H-imidazol-2-yl)benzamide] results in increased expression of ADAMTS12 mRNA (PMID 27188386)
- [NOG protein co-treated with Phenylmercuric Acetate co-treated with dorsomorphin co-treated with 4-(5-benzo(1,3)dioxol-5-yl-4-pyridin-2-yl-1H-imidazol-2-yl)benzamide] results in increased expression of ADAMTS12 mRNA (PMID 27188386)
- [NOG protein co-treated with Valproic Acid co-treated with dorsomorphin co-treated with 4-(5-benzo(1,3)dioxol-5-yl-4-pyridin-2-yl-1H-imidazol-2-yl)benzamide] results in increased expression of ADAMTS12 mRNA (PMID 27188386)
- [NOG protein co-treated with belinostat co-treated with dorsomorphin co-treated with 4-(5-benzo(1,3)dioxol-5-yl-4-pyridin-2-yl-1H-imidazol-2-yl)benzamide] results in increased expression of ADAMTS15 mRNA (PMID 27188386)
- [NOG protein co-treated with Panobinostat co-treated with dorsomorphin co-treated with 4-(5-benzo(1,3)dioxol-5-yl-4-pyridin-2-yl-1H-imidazol-2-yl)benzamide] results in increased expression of ADAMTS15 mRNA (PMID 27188386)
- [NOG protein co-treated with Phenylmercuric Acetate co-treated with dorsomorphin co-treated with 4-(5-benzo(1,3)dioxol-5-yl-4-pyridin-2-yl-1H-imidazol-2-yl)benzamide] results in increased expression of ADAMTS15 mRNA (PMID 27188386)
- [NOG protein co-treated with trichostatin A co-treated with dorsomorphin co-treated with 4-(5-benzo(1,3)dioxol-5-yl-4-pyridin-2-yl-1H-imidazol-2-yl)benzamide] results in increased expression of ADAMTS15 mRNA (PMID 27188386)
- [NOG protein co-treated with Valproic Acid co-treated with dorsomorphin co-treated with 4-(5-benzo(1,3)dioxol-5-yl-4-pyridin-2-yl-1H-imidazol-2-yl)benzamide] results in increased expression of ADAMTS15 mRNA (PMID 27188386)
- [NOG protein co-treated with Vorinostat co-treated with dorsomorphin co-treated with 4-(5-benzo(1,3)dioxol-5-yl-4-pyridin-2-yl-1H-imidazol-2-yl)benzamide] results in increased expression of ADAMTS15 mRNA (PMID 27188386)
- [NOG protein co-treated with Phenylmercuric Acetate co-treated with dorsomorphin co-treated with 4-(5-benzo(1,3)dioxol-5-yl-4-pyridin-2-yl-1H-imidazol-2-yl)benzamide] results in increased expression of ADAMTS16 mRNA (PMID 27188386)
- [NOG protein co-treated with entinostat co-treated with dorsomorphin co-treated with 4-(5-benzo(1,3)dioxol-5-yl-4-pyridin-2-yl-1H-imidazol-2-yl)benzamide] results in increased expression of ADAMTS17 mRNA (PMID 27188386)
- [NOG protein co-treated with Panobinostat co-treated with dorsomorphin co-treated with 4-(5-benzo(1,3)dioxol-5-yl-4-pyridin-2-yl-1H-imidazol-2-yl)benzamide] results in increased expression of ADAMTS17 mRNA (PMID 27188386)
- [NOG protein co-treated with trichostatin A co-treated with dorsomorphin co-treated with 4-(5-benzo(1,3)dioxol-5-yl-4-pyridin-2-yl-1H-imidazol-2-yl)benzamide] results in increased expression of ADAMTS17 mRNA (PMID 27188386)
- [NOG protein co-treated with Valproic Acid co-treated with dorsomorphin co-treated with 4-(5-benzo(1,3)dioxol-5-yl-4-pyridin-2-yl-1H-imidazol-2-yl)benzamide] results in increased expression of ADAMTS17 mRNA (PMID 27188386)
- [NOG protein co-treated with Vorinostat co-treated with dorsomorphin co-treated with 4-(5-benzo(1,3)dioxol-5-yl-4-pyridin-2-yl-1H-imidazol-2-yl)benzamide] results in increased expression of ADAMTS17 mRNA (PMID 27188386)
- [NOG protein co-treated with Phenylmercuric Acetate co-treated with dorsomorphin co-treated with 4-(5-benzo(1,3)dioxol-5-yl-4-pyridin-2-yl-1H-imidazol-2-yl)benzamide] results in increased expression of ADAMTS18 mRNA (PMID 27188386)
- [NOG protein co-treated with methylmercuric chloride co-treated with dorsomorphin co-treated with 4-(5-benzo(1,3)dioxol-5-yl-4-pyridin-2-yl-1H-imidazol-2-yl)benzamide] results in increased expression of ADAMTS19 mRNA (PMID 27188386)
- [NOG protein co-treated with Panobinostat co-treated with dorsomorphin co-treated with 4-(5-benzo(1,3)dioxol-5-yl-4-pyridin-2-yl-1H-imidazol-2-yl)benzamide] results in increased expression of ADAMTS19 mRNA (PMID 27188386)
- [NOG protein co-treated with trichostatin A co-treated with dorsomorphin co-treated with 4-(5-benzo(1,3)dioxol-5-yl-4-pyridin-2-yl-1H-imidazol-2-yl)benzamide] results in increased expression of ADAMTS19 mRNA (PMID 27188386)
- [NOG protein co-treated with Valproic Acid co-treated with dorsomorphin co-treated with 4-(5-benzo(1,3)dioxol-5-yl-4-pyridin-2-yl-1H-imidazol-2-yl)benzamide] results in increased expression of ADAMTS19 mRNA (PMID 27188386)
- [NOG protein co-treated with Vorinostat co-treated with dorsomorphin co-treated with 4-(5-benzo(1,3)dioxol-5-yl-4-pyridin-2-yl-1H-imidazol-2-yl)benzamide] results in increased expression of ADAMTS19 mRNA (PMID 27188386)
- [NOG protein co-treated with mercuric bromide co-treated with dorsomorphin co-treated with 4-(5-benzo(1,3)dioxol-5-yl-4-pyridin-2-yl-1H-imidazol-2-yl)benzamide] results in decreased expression of ADAMTS2 mRNA (PMID 27188386)
- [NOG protein co-treated with Phenylmercuric Acetate co-treated with dorsomorphin co-treated with 4-(5-benzo(1,3)dioxol-5-yl-4-pyridin-2-yl-1H-imidazol-2-yl)benzamide] results in decreased expression of ADAMTS2 mRNA (PMID 27188386)
- [NOG protein co-treated with Valproic Acid co-treated with dorsomorphin co-treated with 4-(5-benzo(1,3)dioxol-5-yl-4-pyridin-2-yl-1H-imidazol-2-yl)benzamide] results in decreased expression of ADAMTS20 mRNA (PMID 27188386)
- [NOG protein co-treated with trichostatin A co-treated with dorsomorphin co-treated with 4-(5-benzo(1,3)dioxol-5-yl-4-pyridin-2-yl-1H-imidazol-2-yl)benzamide] results in increased expression of ADAMTS3 mRNA (PMID 27188386)
- [NOG protein co-treated with Valproic Acid co-treated with dorsomorphin co-treated with 4-(5-benzo(1,3)dioxol-5-yl-4-pyridin-2-yl-1H-imidazol-2-yl)benzamide] results in increased expression of ADAMTS3 mRNA (PMID 27188386)
- [NOG protein co-treated with Vorinostat co-treated with dorsomorphin co-treated with 4-(5-benzo(1,3)dioxol-5-yl-4-pyridin-2-yl-1H-imidazol-2-yl)benzamide] results in increased expression of ADAMTS3 mRNA (PMID 27188386)
- [NOG protein co-treated with Phenylmercuric Acetate co-treated with dorsomorphin co-treated with 4-(5-benzo(1,3)dioxol-5-yl-4-pyridin-2-yl-1H-imidazol-2-yl)benzamide] results in increased expression of ADAMTS5 mRNA (PMID 27188386)
- [NOG protein co-treated with Valproic Acid co-treated with dorsomorphin co-treated with 4-(5-benzo(1,3)dioxol-5-yl-4-pyridin-2-yl-1H-imidazol-2-yl)benzamide] results in increased expression of ADAMTS6 mRNA (PMID 27188386)
- [NOG protein co-treated with entinostat co-treated with dorsomorphin co-treated with 4-(5-benzo(1,3)dioxol-5-yl-4-pyridin-2-yl-1H-imidazol-2-yl)benzamide] results in decreased expression of ADAMTS9 mRNA (PMID 27188386)
- [NOG protein co-treated with trichostatin A co-treated with dorsomorphin co-treated with 4-(5-benzo(1,3)dioxol-5-yl-4-pyridin-2-yl-1H-imidazol-2-yl)benzamide] results in decreased expression of ADAMTS9 mRNA (PMID 27188386)
- [NOG protein co-treated with Valproic Acid co-treated with dorsomorphin co-treated with 4-(5-benzo(1,3)dioxol-5-yl-4-pyridin-2-yl-1H-imidazol-2-yl)benzamide] results in decreased expression of ADAMTS9 mRNA (PMID 27188386)
- [NOG protein co-treated with Vorinostat co-treated with dorsomorphin co-treated with 4-(5-benzo(1,3)dioxol-5-yl-4-pyridin-2-yl-1H-imidazol-2-yl)benzamide] results in decreased expression of ADAMTS9 mRNA (PMID 27188386)
- [LDN 193189 co-treated with 4-(5-benzo(1,3)dioxol-5-yl-4-pyridin-2-yl-1H-imidazol-2-yl)benzamide co-treated with FGF2 protein] results in decreased expression of ADAR protein (PMID 37664457)
- [NOG protein co-treated with Phenylmercuric Acetate co-treated with dorsomorphin co-treated with 4-(5-benzo(1,3)dioxol-5-yl-4-pyridin-2-yl-1H-imidazol-2-yl)benzamide] results in decreased expression of ADAT2 mRNA (PMID 27188386)
- [NOG protein co-treated with Valproic Acid co-treated with dorsomorphin co-treated with 4-(5-benzo(1,3)dioxol-5-yl-4-pyridin-2-yl-1H-imidazol-2-yl)benzamide] results in increased expression of ADCK2 mRNA (PMID 27188386)
- [NOG protein co-treated with Phenylmercuric Acetate co-treated with dorsomorphin co-treated with 4-(5-benzo(1,3)dioxol-5-yl-4-pyridin-2-yl-1H-imidazol-2-yl)benzamide] results in decreased expression of ADCY1 mRNA (PMID 27188386)
- [NOG protein co-treated with Valproic Acid co-treated with dorsomorphin co-treated with 4-(5-benzo(1,3)dioxol-5-yl-4-pyridin-2-yl-1H-imidazol-2-yl)benzamide] results in decreased expression of ADCY1 mRNA (PMID 27188386)
- [NOG protein co-treated with entinostat co-treated with dorsomorphin co-treated with 4-(5-benzo(1,3)dioxol-5-yl-4-pyridin-2-yl-1H-imidazol-2-yl)benzamide] results in decreased expression of ADCY10P1 mRNA (PMID 27188386)
- [NOG protein co-treated with Phenylmercuric Acetate co-treated with dorsomorphin co-treated with 4-(5-benzo(1,3)dioxol-5-yl-4-pyridin-2-yl-1H-imidazol-2-yl)benzamide] results in decreased expression of ADCY10P1 mRNA (PMID 27188386)
- [NOG protein co-treated with Valproic Acid co-treated with dorsomorphin co-treated with 4-(5-benzo(1,3)dioxol-5-yl-4-pyridin-2-yl-1H-imidazol-2-yl)benzamide] results in decreased expression of ADCY10P1 mRNA (PMID 27188386)
- [NOG protein co-treated with entinostat co-treated with dorsomorphin co-treated with 4-(5-benzo(1,3)dioxol-5-yl-4-pyridin-2-yl-1H-imidazol-2-yl)benzamide] results in increased expression of ADCY2 mRNA (PMID 27188386)
- [NOG protein co-treated with mercuric bromide co-treated with dorsomorphin co-treated with 4-(5-benzo(1,3)dioxol-5-yl-4-pyridin-2-yl-1H-imidazol-2-yl)benzamide] results in increased expression of ADCY2 mRNA (PMID 27188386)
- [NOG protein co-treated with Phenylmercuric Acetate co-treated with dorsomorphin co-treated with 4-(5-benzo(1,3)dioxol-5-yl-4-pyridin-2-yl-1H-imidazol-2-yl)benzamide] results in increased expression of ADCY2 mRNA (PMID 27188386)
- [NOG protein co-treated with Valproic Acid co-treated with dorsomorphin co-treated with 4-(5-benzo(1,3)dioxol-5-yl-4-pyridin-2-yl-1H-imidazol-2-yl)benzamide] results in increased expression of ADCY2 mRNA (PMID 27188386)
- [NOG protein co-treated with Phenylmercuric Acetate co-treated with dorsomorphin co-treated with 4-(5-benzo(1,3)dioxol-5-yl-4-pyridin-2-yl-1H-imidazol-2-yl)benzamide] results in decreased expression of ADCY7 mRNA (PMID 27188386)
- [NOG protein co-treated with trichostatin A co-treated with dorsomorphin co-treated with 4-(5-benzo(1,3)dioxol-5-yl-4-pyridin-2-yl-1H-imidazol-2-yl)benzamide] results in increased expression of ADCY9 mRNA (PMID 27188386)
- [NOG protein co-treated with Valproic Acid co-treated with dorsomorphin co-treated with 4-(5-benzo(1,3)dioxol-5-yl-4-pyridin-2-yl-1H-imidazol-2-yl)benzamide] results in increased expression of ADCY9 mRNA (PMID 27188386)
- [NOG protein co-treated with belinostat co-treated with dorsomorphin co-treated with 4-(5-benzo(1,3)dioxol-5-yl-4-pyridin-2-yl-1H-imidazol-2-yl)benzamide] results in increased expression of ADCYAP1 mRNA (PMID 27188386)
- [NOG protein co-treated with Panobinostat co-treated with dorsomorphin co-treated with 4-(5-benzo(1,3)dioxol-5-yl-4-pyridin-2-yl-1H-imidazol-2-yl)benzamide] results in increased expression of ADCYAP1 mRNA (PMID 27188386)
- [NOG protein co-treated with Vorinostat co-treated with dorsomorphin co-treated with 4-(5-benzo(1,3)dioxol-5-yl-4-pyridin-2-yl-1H-imidazol-2-yl)benzamide] results in increased expression of ADCYAP1 mRNA (PMID 27188386)
- [NOG protein co-treated with entinostat co-treated with dorsomorphin co-treated with 4-(5-benzo(1,3)dioxol-5-yl-4-pyridin-2-yl-1H-imidazol-2-yl)benzamide] results in increased expression of ADCYAP1R1 mRNA (PMID 27188386)
- [NOG protein co-treated with mercuric bromide co-treated with dorsomorphin co-treated with 4-(5-benzo(1,3)dioxol-5-yl-4-pyridin-2-yl-1H-imidazol-2-yl)benzamide] results in decreased expression of ADCYAP1R1 mRNA (PMID 27188386)
- [NOG protein co-treated with Panobinostat co-treated with dorsomorphin co-treated with 4-(5-benzo(1,3)dioxol-5-yl-4-pyridin-2-yl-1H-imidazol-2-yl)benzamide] results in increased expression of ADCYAP1R1 mRNA (PMID 27188386)
- [NOG protein co-treated with p-Chloromercuribenzoic Acid co-treated with dorsomorphin co-treated with 4-(5-benzo(1,3)dioxol-5-yl-4-pyridin-2-yl-1H-imidazol-2-yl)benzamide] results in decreased expression of ADCYAP1R1 mRNA (PMID 27188386)
- [NOG protein co-treated with Vorinostat co-treated with dorsomorphin co-treated with 4-(5-benzo(1,3)dioxol-5-yl-4-pyridin-2-yl-1H-imidazol-2-yl)benzamide] results in increased expression of ADCYAP1R1 mRNA (PMID 27188386)
- [NOG protein co-treated with Phenylmercuric Acetate co-treated with dorsomorphin co-treated with 4-(5-benzo(1,3)dioxol-5-yl-4-pyridin-2-yl-1H-imidazol-2-yl)benzamide] results in decreased expression of ADD2 mRNA (PMID 27188386)
- [NOG protein co-treated with Valproic Acid co-treated with dorsomorphin co-treated with 4-(5-benzo(1,3)dioxol-5-yl-4-pyridin-2-yl-1H-imidazol-2-yl)benzamide] results in decreased expression of ADD2 mRNA (PMID 27188386)
- [NOG protein co-treated with Vorinostat co-treated with dorsomorphin co-treated with 4-(5-benzo(1,3)dioxol-5-yl-4-pyridin-2-yl-1H-imidazol-2-yl)benzamide] results in decreased expression of ADD2 mRNA (PMID 27188386)
- [NOG protein co-treated with entinostat co-treated with dorsomorphin co-treated with 4-(5-benzo(1,3)dioxol-5-yl-4-pyridin-2-yl-1H-imidazol-2-yl)benzamide] results in increased expression of ADGRA2 mRNA (PMID 27188386)
- [NOG protein co-treated with Valproic Acid co-treated with dorsomorphin co-treated with 4-(5-benzo(1,3)dioxol-5-yl-4-pyridin-2-yl-1H-imidazol-2-yl)benzamide] results in increased expression of ADGRA2 mRNA (PMID 27188386)
- [NOG protein co-treated with Valproic Acid co-treated with dorsomorphin co-treated with 4-(5-benzo(1,3)dioxol-5-yl-4-pyridin-2-yl-1H-imidazol-2-yl)benzamide] results in increased expression of ADGRB3 mRNA (PMID 27188386)
- [NOG protein co-treated with entinostat co-treated with dorsomorphin co-treated with 4-(5-benzo(1,3)dioxol-5-yl-4-pyridin-2-yl-1H-imidazol-2-yl)benzamide] results in increased expression of ADGRE2 mRNA (PMID 27188386)
- [NOG protein co-treated with Valproic Acid co-treated with dorsomorphin co-treated with 4-(5-benzo(1,3)dioxol-5-yl-4-pyridin-2-yl-1H-imidazol-2-yl)benzamide] results in increased expression of ADGRE2 mRNA (PMID 27188386)
- [NOG protein co-treated with belinostat co-treated with dorsomorphin co-treated with 4-(5-benzo(1,3)dioxol-5-yl-4-pyridin-2-yl-1H-imidazol-2-yl)benzamide] results in decreased expression of ADGRG1 mRNA (PMID 27188386)
- [NOG protein co-treated with entinostat co-treated with dorsomorphin co-treated with 4-(5-benzo(1,3)dioxol-5-yl-4-pyridin-2-yl-1H-imidazol-2-yl)benzamide] results in decreased expression of ADGRG1 mRNA (PMID 27188386)
- [NOG protein co-treated with Panobinostat co-treated with dorsomorphin co-treated with 4-(5-benzo(1,3)dioxol-5-yl-4-pyridin-2-yl-1H-imidazol-2-yl)benzamide] results in decreased expression of ADGRG1 mRNA (PMID 27188386)
- [NOG protein co-treated with Phenylmercuric Acetate co-treated with dorsomorphin co-treated with 4-(5-benzo(1,3)dioxol-5-yl-4-pyridin-2-yl-1H-imidazol-2-yl)benzamide] results in decreased expression of ADGRG1 mRNA (PMID 27188386)
- [NOG protein co-treated with entinostat co-treated with dorsomorphin co-treated with 4-(5-benzo(1,3)dioxol-5-yl-4-pyridin-2-yl-1H-imidazol-2-yl)benzamide] results in increased expression of ADGRG2 mRNA (PMID 27188386)
